Ortholog: tRNA Phe
KEGG ortholog K14231
Symbol: tRNA-Phe

Pathways:
* Aminoacyl-tRNA biosynthesis (map00970)

Diseases:
* MELAS syndrome (H01347)
* Myoclonic Epilepsy and Ragged-Red Fiber Disease (H01356)

Functional classification:
* KEGG Orthology (KO) > Brite Hierarchies > RNA family > Non-coding RNAs
* Non-coding RNAs > Transfer RNA

Genes in model organisms:
* Homo sapiens (human): TRF-GAA2-1, TRF-GAA1-4, TRF-GAA1-1, TRF-GAA5-1, TRF-GAA3-1, TRF-GAA1-5, TRF-GAA1-2, TRF-GAA6-1, TRF-GAA4-1, TRF-GAA1-6, TRF-GAA1-3, MT-TF
* Mus musculus (house mouse): mt-Tf
* Drosophila melanogaster (fruit fly): trnF
* Caenorhabditis elegans (nematode): C06G4.7, C06G4.t1, F22B7.15, F22B7.t3, F22B7.t4, F32A6.t1, K05G3.t1, K08B5.5, K08B5.t1, T25D1.4, T25D1.t1, T25D1.t2, T27B1.3, T27B1.t1, T28B4.14, T28B4.t1, Y39B6A.70, Y39B6A.t9, Y53C12A.12, Y53C12A.t1, Y66D12A.29, Y66D12A.t1, Y95D11A.4, Y95D11A.t1, ZC412.12, ZC412.t1
* Saccharomyces cerevisiae (budding yeast): YNCB0002W, YNCD0023C, YNCF0005C, YNCG0020C, YNCH0009C, YNCH0010C, YNCM0019W, YNCN0006W, YNCP0008C, YNCP0011C, tF(GAA)Q
* Arabidopsis thaliana (thale cress): AT1G02480, AT1G03640, AT1G68950, AT1G68970, AT2G05315, AT3G15585, AT3G62285, AT4G01865, AT4G03435, AT4G27395, AT5G03452, AT5G11475, AT5G25625, AT5G54365, AT5G54375, AT5G55045, AT5G55055, trnF
* Escherichia coli K-12 MG1655: pheV, pheU
* Bacillus subtilis subsp. subtilis 168: trnY-Phe, trnD-Phe, trnB-Phe
* Rattus norvegicus (rat): Trnf
* Danio rerio (zebrafish): mt-ti
* Schizosaccharomyces pombe (fission yeast): SPOM_SPCTRNAPHE.04, SPOM_SPCTRNAPHE.05, SPOM_SPBTRNAPHE.03, SPOM_SPATRNAPHE.02, SPOM_SPATRNAPHE.01, ScpofMt20
* Oryza sativa japonica (Japanese rice): OrsajCt140, trnF
* Mycobacterium tuberculosis H37Rv: pheU
* Pseudomonas aeruginosa PAO1: PA5149.1
* Synechocystis sp. PCC 6803: trnF-GAA

References:
* Komine Y et al. Genomic organization and physical mapping of the transfer RNA genes in Escherichia coli K12. J Mol Biol 212:579-98 (1990) PMID:2184240
* Zsurka G et al. Severe epilepsy as the major symptom of new mutations in the mitochondrial tRNA(Phe) gene. Neurology 74:507-12 (2010) doi:10.1212/WNL.0b013e3181cef7ab
